MNXR120117: reaction in the MetaNetX namespace

Reaction: S-adenosyl-L-homocysteine + coniferyl alcohol 9-methyl ether + H(+) = S-adenosyl-L-methionine + (E)-coniferol
Mass and charge balanced.
Compounds:
- S-adenosyl-L-homocysteine (MNXM1102167; chebi:57856), C14H20N6O5S, charge 0, SMILES NC1=NC=NC2=C1N=CN2[C@@H]1O[C@H](CSCC[C@H]([NH3+])C(=O)[O-])[C@@H](O)[C@H]1O
- coniferyl alcohol 9-methyl ether (MNXM148995; metacycM:CPD-17703), C11H14O3, charge 0, SMILES COC/C=C/C1=CC=C(O)C(OC)=C1
- H(+) (MNXM1; mnx:PROTON), H, charge 1, SMILES [H+]
- S-adenosyl-L-methionine (MNXM1363767; chebi:59789), C15H23N6O5S, charge 1, SMILES C[S+](CC[C@H]([NH3+])C(=O)[O-])C[C@H]1O[C@@H](N2C=NC3=C2N=CN=C3N)[C@H](O)[C@@H]1O
- (E)-coniferol (MNXM880; chebi:17745), C10H12O3, charge 0, SMILES COC1=CC(/C=C/CO)=CC=C1O
EC numbers: 2.1.1

The same reaction in each source database:
- MetaCyc RXN-16476: S-adenosyl-L-methionine + coniferyl alcohol => coniferyl alcohol 9-methyl ether + S-adenosyl-L-homocysteine + H+
- ModelSEED rxn42739: S-Adenosyl-L-methionine + Coniferol = S-Adenosyl-homocysteine + H+ + 9-methoxy-coniferyl alcohol
